KRAS signaling pathway, adaptation and resistance mechanisms to G12C-specific inhibitors
KRAS G12C Inhibition in Solid Tumors: Biological Breakthroughs, Clinical Evidence, and Open Challenges. Pietro Paolo Vitiello, et al. Cancers (Basel). 2025 Sep;17(17). PMC12427421, F1

KRAS signaling pathway, adaptation and resistance mechanisms to G12C-specific inhibitors. (A). KRAS G12C-mutant cancers display an increased downstream activation of the survival pathways through the RAS-MAPK and the RAS-PI3K axes. (B) In the presence of selective G12C inhibitors (sotorasib, adagrasib, and divarasib), the KRAS G12C protein is locked in the GDP-bound inactive state, leading to a dramatic reduction in downstream signaling. (C) On-target resistance mechanisms, consisting of KRAS amplification and/or the emergence of additional KRAS variants that are insensitive to the activity of the G12C-specific inhibitor, restore the downstream signaling pathways. (D) Off-target resistance mechanisms consist of the activation of bypass signaling pathways upstream or downstream of the KRAS G12C protein through acquired gene amplification or mutation (sparks). See the text for details. Figure generated with BioRender™

Automatic matches of the figure's words to Homo sapiens gene names (unchecked): GRB2, PDK1, BAS, EGFR, ALK, RET, FGFR3, AXL, PTEN
